Hepatocyte growth factor receptor signaling
Organism: Homo sapiens. WikiPathways WP313.
Classified as: hepatocyte; scatter factor/hepatocyte growth factor signaling pathway; Rho/Rac/Cdc42 mediated signaling pathway

Signaling pathway of the Hepatocyte Growth Factor Receptor (Homo sapiens) also know as C-Met. The C-Met activation results in the stimulation of a variety of intracellular signalling pathways, which regulate several processes such as: motility, migration, proliferation and invasion.

Proteins on this pathway have targeted assays available via the CPTAC Assay Portal.

Steps of the pathway (the order is not curated; it follows the arrows of the diagram):
1. HGF binds MET (PMID 22128289)
2. PTPN11 leads to HRAS
3. HRAS leads to RAF1
4. RAF1 leads to (MAP2K2, MAP2K1)
5. (MAP2K2, MAP2K1) leads to (MAPK1, MAPK3)
6. (MAPK1, MAPK3) leads to (FOS, JUN)
7. (MAPK1, MAPK3) leads to ELK1
8. (FOS, JUN) -> PTGS2 (transcription/translation)
9. PTGS2 leads to Anoikis
10. ELK1 leads to Transcription
11. Transcription leads to Changes in cytoskeleton and cell mobility
12. PTK2 leads to PIK3CA
13. PIK3CA leads to AKT pathway (inhibited by PTEN, GAB1)
14. PIK3CA leads to STAT3 (dashed line)
15. AKT pathway leads to PAK1
16. PAK1 inhibits Anoikis
17. STAT3 leads to Transcription
18. GAB1 leads to CRK
19. GAB1 leads to CRKL
20. CRK leads to MAP4K1
21. MAP4K1 leads to MAPK8
22. MAPK8 leads to Transcription
23. Transcription leads to Anoikis
24. CRKL leads to MAP4K1
25. CRKL leads to RAPGEF1
26. CRKL leads to DOCK1
27. RAPGEF1 leads to RAP1A
28. DOCK1 leads to RAC1 pathway
29. (RAP1B, RAP1A) leads to (MAPK1, MAPK3)
30. RAP1B leads to CDC42 pathway
31. RHO pathway leads to Changes in cytoskeleton and cell mobility

Also drawn, without a connecting line: SOS1; GRB2; PXN {P}; PTK2 {P}; PTK2B; SRC; RASA1 {P}

Gene products (35): PTGS2, FOS, PTPN11, ELK1, MAP4K1, PXN, MAPK1, PIK3CA, PAK1, GRB2, MAPK8, MET, PTK2B, JUN, SRC, RAP1B, CRKL, GAB1, HRAS, STAT3, CRK, PTEN, MAP2K2, RAF1, PTK2, RAPGEF1, RASA1, MAPK3, RAP1A, MAP2K1, ITGB1, DOCK1, HGF, ITGA1, SOS1

Diagram labels: Extracellular; Hepatocyte; AP-1; COX-2; Cytoplasm
Notes on components:
- DOCK1: Interim Symbol: Dock1 predicted and Name: dedicator of cyto-kinesis 1 (predicted)
- SOS1: Son of sevenless homolog 1 (Drosophila) (predicted)
References:
- Organ SL et al. (2011) An overview of the c-MET signaling pathway. Ther Adv Med Oncol. PMID 22128289